Relations between molecules in a Homo sapiens pathway from INOH.
These relations were computed from reaction records, so a cited paper may support only one of the underlying steps. Where INOH names a whole class, such as kinases, every member is listed, tested or not.

- (R)-methylmalonyl-CoA is consumed under control of MCEE.
- (S)-methylmalonyl-CoA is consumed under control of MCEE [PMID 11481338, 13934211].
- (R)-methylmalonyl-CoA is used to produce (S)-methylmalonyl-CoA.
- (S)-methylmalonyl-CoA is used to produce (R)-methylmalonyl-CoA [PMID 11481338, 13934211].
- MCEE controls production of (R)-methylmalonyl-CoA [PMID 11481338, 13934211]; (S)-methylmalonyl-CoA.

Genes (1): MCEE
Small molecules (2): (R)-methylmalonyl-CoA; (S)-methylmalonyl-CoA

Pathway: (R)-Methyl-malonyl-CoA = (S)-Methyl-malonyl-CoA ( Propanoate metabolism )